# Peptide transport periplasmic protein SapA (sapA, b1294, UniProt Q47622)

Organism: Escherichia coli K-12 MG1655
General function: transmembrane transport
Specific function: Involved in a peptide intake transport system that plays a role in the resistance to antimicrobial peptides.

## Pathways
Cationic antimicrobial peptide (CAMP) resistance (eco01503)

## Gene Ontology
Function: ATP-binding cassette (ABC) transporter complex; peptide transport; periplasmic space; protein transport; transmembrane transport